MNXR193052: 3alpha-hydroxybile acid CoA 3-dehydrogenase

Reaction: NADH (MNXM10) + 7beta-hydroxy-3-oxochol-24-oyl-CoA (MNXM166692) + H(+) (MNXM1) = ursodeoxycholoyl-CoA (MNXM722419) + NAD(+) (MNXM8)
Mass and charge balanced.
EC numbers: 1.1.1.395 (3alpha-hydroxybile acid CoA 3-dehydrogenase)

The same reaction in each source database:
- MetaCyc RXN-21343: ursodeoxycholoyl-CoA + NAD+ => 7beta-hydroxy-3-oxochol-24-oyl-CoA + NADH + H+
